MNXR201046: reaction in the MetaNetX namespace

Reaction: a 5'-end dephospho-ribonucleoside-RNA (MNXM1090787) + a 3'-terminal ribonucleotide 3'-(5'-diphosphoguanosine)-RNA (MNXM1563261) = GMP (MNXM1101285) + a ribonucleotidyl-ribonucleotide-RNA (MNXM1563241)
Not balanced or not checked.
Compounds:
- a 5'-end dephospho-ribonucleoside-RNA (MNXM1090787; rheaG:13936)
- a 3'-terminal ribonucleotide 3'-(5'-diphosphoguanosine)-RNA (MNXM1563261; rheaG:17426)
- GMP (MNXM1101285; chebi:58115), C10H12N5O8P, charge -2, SMILES NC1=NC2=C(N=CN2[C@@H]2O[C@H](COP(=O)([O-])[O-])[C@@H](O)[C@H]2O)C(=O)N1
- a ribonucleotidyl-ribonucleotide-RNA (MNXM1563241; rheaG:17355)

The same reaction in each source database:
- Rhea 68092: a 3'-terminal ribonucleotide 3'-(5'-diphosphoguanosine)-RNA + a 5'-end dephospho-ribonucleoside-RNA = a ribonucleotidyl-ribonucleotide-RNA + GMP + H(+)
